SIRPB2 (signal-regulatory protein beta 2)
Signalling relations curated in SPIKE. Organism: Homo sapiens.

Interacts with: CD47 [PMID 15383453]